Enzyme: protein O-GlcNAc transferase
EC 2.4.1.255
Class: Transferases > Glycosyltransferases > Hexosyltransferases
Systematic name: UDP-N-alpha-acetyl-D-glucosamine:[protein]-3-O-N-acetyl-beta-D-glucosaminyl transferase
Also called: O-GlcNAc transferase; OGTase; O-linked N-acetylglucosaminyltransferase; uridine diphospho-N-acetylglucosamine:polypeptide beta-N-acetylglucosaminyltransferase; protein O-linked beta-N-acetylglucosamine transferase

Reaction:
* (1) UDP-N-acetyl-alpha-D-glucosamine + [protein]-L-serine = UDP + [protein]-3-O-(N-acetyl-beta-D-glucosaminyl)-L-serine
* (2) UDP-N-acetyl-alpha-D-glucosamine + [protein]-L-threonine = UDP + [protein]-3-O-(N-acetyl-beta-D-glucosaminyl)-L-threonine

Reactions in KEGG:
* UDP-N-acetyl-D-glucosamine + [Protein]-L-serine <=> UDP + G12573 (R09304)
* UDP-N-acetyl-alpha-D-glucosamine + [Protein]-L-serine <=> UDP + [Protein]-3-O-(N-acetyl-D-glucosaminyl)-L-serine (R09676)
* UDP-N-acetyl-alpha-D-glucosamine + [Protein]-L-threonine <=> UDP + [Protein]-3-O-(N-acetyl-D-glucosaminyl)-L-threonine (R09677)

Substrates:
* UDP-N-acetyl-alpha-D-glucosamine; [protein]-L-serine; [protein]-L-threonine

Products:
* UDP; [protein]-3-O-(N-acetyl-beta-D-glucosaminyl)-L-serine; [protein]-3-O-(N-acetyl-beta-D-glucosaminyl)-L-threonine

Pathways:
* Other types of O-glycan biosynthesis (map00514)

Comment:
* Within higher eukaryotes post-translational modification of protein serines/threonines with N-acetylglucosamine (O-GlcNAc) is dynamic, inducible and abundant, regulating many cellular processes by interfering with protein phosphorylation. EC 2.4.1.255 (protein O-GlcNAc transferase) transfers GlcNAc onto substrate proteins and EC 3.2.1.169 (protein O-GlcNAcase) cleaves GlcNAc from the modified proteins.

Orthologs:
* protein O-GlcNAc transferase (OGT, K09667): human OGT; Arabidopsis SEC, SPY
* EGF domain-specific O-GlcNAc transferase (EOGT, K18134): human EOGT

History:
* EC 2.4.1.255 created 2011

References:
* Banerjee S et al. Molecular characterization of nucleocytosolic O-GlcNAc transferases of Giardia lamblia and Cryptosporidium parvum. Glycobiology 19:331-6 (2009) PMID:18948359
* Clarke AJ et al. Structural insights into mechanism and specificity of O-GlcNAc transferase. EMBO J 27:2780-8 (2008) PMID:18818698
* Rao FV et al. Structural insights into the mechanism and inhibition of eukaryotic O-GlcNAc hydrolysis. EMBO J 25:1569-78 (2006) PMID:16541109
* Haltiwanger RS et al. Glycosylation of nuclear and cytoplasmic proteins. Purification and characterization of a uridine diphospho-N-acetylglucosamine:polypeptide beta-N-acetylglucosaminyltransferase. J Biol Chem 267:9005-13 (1992) PMID:1533623
* Lubas WA et al. O-Linked GlcNAc transferase is a conserved nucleocytoplasmic protein containing tetratricopeptide repeats. J Biol Chem 272:9316-24 (1997) PMID:9083068
* Lazarus MB et al. Structure of human O-GlcNAc transferase and its complex with a peptide substrate. Nature 469:564-7 (2011) PMID:21240259
